Nitroprusside (part 2 of 2)
Homo sapiens, Comparative Toxicogenomics Database, MeSH D009599

- Nitroprusside inhibits the reaction [cobaltous chloride results in increased expression of PTGS2 protein] (PMID 28624453)
- [Nitroprusside results in increased expression of PTGS2 protein] which results in increased chemical synthesis of Dinoprostone (PMID 17067557, 18507870)
- pyrazolanthrone inhibits the reaction [[Nitroprusside results in increased expression of PTGS2 protein] which results in increased chemical synthesis of Dinoprostone] (PMID 18507870)
- Bee Venoms inhibits the reaction [Nitroprusside results in increased localization of RELA protein] (PMID 18507870)
- Melitten inhibits the reaction [Nitroprusside results in increased localization of RELA protein] (PMID 18507870)
- pyrazolanthrone inhibits the reaction [Bee Venoms inhibits the reaction [Nitroprusside results in increased localization of RELA protein]] (PMID 18507870)
- pyrazolanthrone inhibits the reaction [Melitten inhibits the reaction [Nitroprusside results in increased localization of RELA protein]] (PMID 18507870)
- bunitrolol inhibits the reaction [Nitroprusside results in increased activity of REN protein] (PMID 6113146)
- esmolol inhibits the reaction [Nitroprusside results in increased activity of REN protein] (PMID 2569849)
- [Halothane co-treated with Nitroprusside] results in increased activity of REN protein (PMID 3281763)
- Nitroprusside promotes the reaction [Anesthetics, Combined results in increased activity of REN protein] (PMID 453612, 7020487)
- Propranolol affects the reaction [Nitroprusside promotes the reaction [Anesthetics, Combined results in increased activity of REN protein]] (PMID 7020487)
- Propranolol inhibits the reaction [Nitroprusside results in increased activity of REN protein] (PMID 6434220)
- Nitroprusside results in increased expression of and results in increased activity of SIRT1 protein (PMID 18204789)
- [Nitroprusside results in increased abundance of nitrosonium ion] which results in decreased expression of SLC11A2 mRNA (PMID 12393473)
- N,N,N',N'-tetrakis(2-pyridylmethyl)ethylenediamine inhibits the reaction [Nitroprusside results in increased expression of SLC30A1 mRNA] (PMID 17018880)
- Zinc Sulfate promotes the reaction [Nitroprusside results in increased expression of SLC30A1 mRNA] (PMID 17018880)
- 1,10-phenanthroline inhibits the reaction [[Hydrogen Peroxide co-treated with Nitroprusside] results in decreased expression of SOD1 protein] (PMID 20674559)
- Acetylcysteine inhibits the reaction [[Hydrogen Peroxide co-treated with Nitroprusside] results in decreased expression of SOD1 protein] (PMID 20674559)
- [Hydrogen Peroxide co-treated with Nitroprusside] results in decreased expression of SOD1 protein (PMID 20674559)
- 1,10-phenanthroline inhibits the reaction [[Hydrogen Peroxide co-treated with Nitroprusside] results in increased expression of SOD2 protein] (PMID 20674559)
- Acetylcysteine inhibits the reaction [[Hydrogen Peroxide co-treated with Nitroprusside] results in increased expression of SOD2 protein] (PMID 20674559)
- [Hydrogen Peroxide co-treated with Nitroprusside] results in increased expression of SOD2 protein (PMID 20674559)
- SOD2 protein results in increased susceptibility to Nitroprusside (PMID 10511315)
- 1H-(1,2,4)oxadiazolo(4,3-a)quinoxalin-1-one inhibits the reaction [Nitroprusside results in increased expression of SPP1 mRNA] (PMID 22543296)
- [Nitroprusside results in increased abundance of nitrosonium ion] which results in decreased expression of TFRC mRNA (PMID 12393473)
- 1,3-dihydroxy-4,4,5,5-tetramethyl-2-(4-carboxyphenyl)tetrahydroimidazole inhibits the reaction [Nitroprusside results in increased expression of TRIB3 protein] (PMID 30482226)
- Nitroprusside promotes the reaction [Bortezomib results in increased expression of TRIB3 protein] (PMID 30482226)
- Nitroprusside promotes the reaction [[Chloroquine co-treated with Bortezomib] results in increased expression of TRIB3 protein] (PMID 30482226)
- Nitroprusside promotes the reaction [Chloroquine results in increased expression of TRIB3 protein] (PMID 30482226)
- Nitroprusside promotes the reaction [anandamide binds to and results in increased activity of TRPV1 protein] (PMID 11278420)
- Nitroprusside inhibits the reaction [Oxygen deficiency results in increased expression of VEGFA mRNA] (PMID 11286986)

Effects on cell and tissue processes:
- Nitroprusside results in decreased anoikis, in Lung, Cell Line, Tumor (PMID 19706615)
- 1,10-phenanthroline inhibits the reaction [Hydrogen Peroxide promotes the reaction [Nitroprusside results in increased apoptotic process]], in Cell Line, Tumor (PMID 20674559)
- Acetylcysteine inhibits the reaction [Hydrogen Peroxide promotes the reaction [Nitroprusside results in increased apoptotic process]], in Cell Line, Tumor (PMID 20674559)
- Deferoxamine inhibits the reaction [Hydrogen Peroxide promotes the reaction [Nitroprusside results in increased apoptotic process]], in Cell Line, Tumor (PMID 20674559)
- epigallocatechin gallate inhibits the reaction [Nitroprusside results in increased apoptotic process], in Dental Pulp, Cells (PMID 23665936)
- Hydrogen Peroxide promotes the reaction [Nitroprusside results in increased apoptotic process], in Cell Line, Tumor (PMID 20674559)
- Nitroprusside inhibits the reaction [MIR135B mRNA inhibits the reaction [1-Methyl-4-phenylpyridinium results in increased apoptotic process]], in Neurons, Cell Line, Tumor (PMID 28484287)
- Nitroprusside promotes the reaction [Cyclosporine results in increased apoptotic process], in Mesangial Cells, Cells, Cultured (PMID 10760090)
- Nitroprusside promotes the reaction [Cyclosporine results in increased apoptotic process], in Human Umbilical Vein Endothelial Cells (PMID 10760090)
- Nitroprusside promotes the reaction [Cyclosporine results in increased apoptotic process], in Kidney Tubules, Epithelial Cells, Cells, Cultured (PMID 10760090)
- Nitroprusside promotes the reaction [Tamoxifen results in increased apoptotic process], in K562 Cells (PMID 9742967)
- Nitroprusside promotes the reaction [Terazosin results in increased apoptotic process], in Prostate, Stromal Cells, Cells, Cultured (PMID 15062034)
- [Nitroprusside results in increased abundance of Nitric Oxide] inhibits the reaction [Glucose results in increased apoptotic process], in Human Umbilical Vein Endothelial Cells (PMID 10502298)
- [Nitroprusside results in increased abundance of Nitric Oxide] inhibits the reaction [Staurosporine results in increased apoptotic process], in Gingiva, Fibroblasts, Cells, Cultured (PMID 16927020)
- [Nitroprusside results in increased abundance of Nitric Oxide] which affects apoptotic process, in Breast, Cell Line, Tumor (PMID 10608825)
- [Nitroprusside results in increased abundance of Nitric Oxide] which results in decreased apoptotic process, in Human Umbilical Vein Endothelial Cells (PMID 10904017)
- Nitroprusside results in increased apoptotic process, in Pharynx, Cell Line, Tumor (PMID 15452365)
- Nitroprusside results in increased apoptotic process, in Cell Line, Tumor (PMID 20674559)
- Nitroprusside results in increased apoptotic process, in Dental Pulp, Cells (PMID 23665936)
- SOD2 inhibits the reaction [Nitroprusside results in increased apoptotic process], in Cell Line, Adrenal Medulla, Chromaffin Cells (PMID 9425011)
- Nitroprusside results in increased cardiac muscle contraction, in Heart Ventricles (PMID 11157594)
- Nitroprusside inhibits the reaction [Tamoxifen affects cell cycle], in Mammary Glands, Human, Cell Line, Tumor (PMID 20225760)
- Anisomycin promotes the reaction [Nitroprusside results in increased cell death], in HeLa Cells (PMID 36524533)
- ATP5MC3 protein inhibits the reaction [Nitroprusside results in increased cell death], in HeLa Cells (PMID 36524533)
- BCL2L1 promotes the reaction [ATP5MC3 protein inhibits the reaction [Nitroprusside results in increased cell death]], in HeLa Cells (PMID 36524533)
- BCL2L1 protein inhibits the reaction [Nitroprusside results in increased cell death], in HeLa Cells (PMID 36524533)
- doramapimod inhibits the reaction [Nitroprusside results in increased cell death], in HeLa Cells (PMID 36524533)
- Nitroprusside promotes the reaction [Paraquat results in increased cell death], in Neurons, Cell Line, Tumor (PMID 19526292)
- Nitroprusside results in increased cell death, in HeLa Cells (PMID 36524533)
- Nitroprusside inhibits the reaction [Tamoxifen results in decreased cell population proliferation], in Mammary Glands, Human, Cell Line, Tumor (PMID 20225760)
- Nitroprusside promotes the reaction [Paraquat results in decreased cell population proliferation], in Neurons, Cell Line, Tumor (PMID 19526292)
- Nitroprusside results in decreased cell population proliferation, in Pharynx, Cell Line, Tumor (PMID 15452365)
- Nitroprusside results in decreased cell population proliferation, in Prostate, Stromal Cells, Cells, Cultured (PMID 15062034)
- 3-methyladenine inhibits the reaction [Nitroprusside results in decreased cellular metabolic process], in HeLa Cells (PMID 31066958)
- ATG5 protein affects the reaction [GOSR1 protein affects the reaction [Nitroprusside results in decreased cellular metabolic process]], in HeLa Cells (PMID 31066958)
- Deferoxamine inhibits the reaction [Nitroprusside results in decreased cellular metabolic process], in HeLa Cells (PMID 31066958)
- GOSR1 protein affects the reaction [Nitroprusside results in decreased cellular metabolic process], in HeLa Cells (PMID 31066958)
- MAPK3 protein affects the reaction [GOSR1 protein affects the reaction [Nitroprusside results in decreased cellular metabolic process]], in HeLa Cells (PMID 31066958)
- Nitroprusside results in decreased cellular metabolic process, in HeLa Cells (PMID 31066958)
- Nitroprusside results in decreased cellular metabolic process, in Cervix Uteri, Cell Line, Tumor (PMID 30296409)
- N-(oxo-5,6-dihydrophenanthridin-2-yl)-N,N-dimethylacetamide hydrochloride inhibits the reaction [Nitroprusside results in decreased cellular metabolic process], in Cervix Uteri, Cell Line, Tumor (PMID 30296409)
- olaparib inhibits the reaction [Nitroprusside results in decreased cellular metabolic process], in Cervix Uteri, Cell Line, Tumor (PMID 30296409)
- PARP1 protein affects the reaction [Nitroprusside results in decreased cellular metabolic process], in Cervix Uteri, Cell Line, Tumor (PMID 30296409)
- SCH772984 affects the reaction [GOSR1 protein affects the reaction [Nitroprusside results in decreased cellular metabolic process]], in HeLa Cells (PMID 31066958)
- veliparib inhibits the reaction [Nitroprusside results in decreased cellular metabolic process], in Cervix Uteri, Cell Line, Tumor (PMID 30296409)
- Nitroprusside results in decreased positive regulation of cell population proliferation, in Cell Line, Tumor (PMID 10511315)
- SOD2 protein promotes the reaction [Nitroprusside results in decreased positive regulation of cell population proliferation], in Cell Line, Tumor (PMID 10511315)
- Nitroprusside inhibits the reaction [[cobaltous chloride affects prostaglandin metabolic process] which results in increased abundance of Dinoprostone], in Human Umbilical Vein Endothelial Cells (PMID 28624453)
- [Labetalol co-treated with Nitroprusside] results in decreased regulation of blood pressure, in Cardiovascular System (PMID 3396371)
- [Nitroprusside co-treated with Phenylephrine] affects regulation of blood pressure, in Blood Vessels (PMID 15746307)
- Nitroprusside inhibits the reaction [Phenylephrine results in increased regulation of blood pressure], in Arteries (PMID 11753003)
- Nitroprusside results in decreased regulation of blood pressure, in Blood Vessels (PMID 1867428, 6804108, 717310)
- Nitroprusside results in decreased regulation of blood pressure, in Pulmonary Artery (PMID 1071683, 6609818)
- Nitroprusside results in decreased regulation of blood pressure, in Cardiovascular System (PMID 16520833, 3290585, 3396371)
- Nitroprusside results in decreased regulation of blood pressure, in Arteries (PMID 11157594, 1175272, 14740671)
- Nitroprusside results in decreased regulation of blood pressure, in Aorta (PMID 459533)
- Norepinephrine promotes the reaction [Nitroprusside results in decreased regulation of blood pressure], in Arteries (PMID 2737725)
- Nitroprusside results in increased regulation of heart rate, in Heart (PMID 1175272, 1867428, 2082945)
- [Hydrogen Peroxide co-treated with Nitroprusside] results in decreased regulation of mitochondrial membrane potential, in Cell Line, Tumor, Mitochondria (PMID 20674559)
- SOD2 inhibits the reaction [Nitroprusside results in decreased regulation of mitochondrial membrane potential], in Cell Line, Adrenal Medulla, Chromaffin Cells (PMID 9425011)
- epigallocatechin gallate inhibits the reaction [Nitroprusside results in increased release of cytochrome c from mitochondria], in Dental Pulp, Cells (PMID 23665936)
- Nitroprusside results in increased release of cytochrome c from mitochondria, in Dental Pulp, Cells (PMID 23665936)
- Aldosterone inhibits the reaction [Nitroprusside results in increased vasoconstriction], in Blood Vessels (PMID 12860833)
- Nitroprusside inhibits the reaction [Histamine results in increased vasoconstriction], in Umbilical Arteries (PMID 35321852)
- Nitroprusside inhibits the reaction [Potassium Chloride results in increased vasoconstriction], in Umbilical Arteries (PMID 35321852)
- Nitroprusside inhibits the reaction [Serotonin results in increased vasoconstriction], in Umbilical Arteries (PMID 35321852)
- Nitroprusside promotes the reaction [tetrabromobisphenol A inhibits the reaction [Histamine results in increased vasoconstriction]], in Umbilical Arteries (PMID 35321852)
- Nitroprusside promotes the reaction [tetrabromobisphenol A inhibits the reaction [Potassium Chloride results in increased vasoconstriction]], in Umbilical Arteries (PMID 35321852)
- Nitroprusside promotes the reaction [tetrabromobisphenol A inhibits the reaction [Serotonin results in increased vasoconstriction]], in Umbilical Arteries (PMID 35321852)
- Nitroprusside results in increased vasoconstriction, in Blood Vessels (PMID 12860833)
- Acetylcholine promotes the reaction [Nitroprusside results in increased vasodilation], in Coronary Vessels (PMID 11153725)
- Irbesartan promotes the reaction [Nitroprusside results in increased vasodilation], in Forearm, Blood Vessels (PMID 14725334)
- Nitroprusside results in increased vasodilation, in Forearm (PMID 11518845, 12695418, 9009941)
- Nitroprusside results in increased vasodilation, in Cardiovascular System (PMID 102028, 10440166, 17126666)
- Nitroprusside results in increased vasodilation, in Blood Vessels (PMID 14740671, 17178974, 1867428)
- Nitroprusside results in increased vasodilation, in Veins (PMID 10976548)
- Nitroprusside results in increased vasodilation, in Endothelium, Vascular (PMID 9498533)
- Nitroprusside results in increased vasodilation, in Lung, Blood Vessels (PMID 11157594)
- Nitroprusside results in increased vasodilation, in Chorion, Arteries (PMID 19389232)
- Nitroprusside results in increased vasodilation, in Forearm, Blood Vessels (PMID 10325978, 10533616, 11078174)
- Nitroprusside results in increased vasodilation, in Coronary Vessels (PMID 11153725)
- Nitroprusside results in increased vasodilation, in Forearm, Cardiovascular System (PMID 1639458)
- Nitroprusside results in increased vasodilation, in Mammary Arteries (PMID 9131289)
- Nitroprusside results in increased vasodilation, in Femoral Artery (PMID 11153725)
- Nitroprusside results in increased vasodilation, in Brachial Artery (PMID 15295720)
- Nitroprusside results in increased vasodilation, in Coronary Vessels, Arterioles (PMID 29161755)
- Sildenafil Citrate promotes the reaction [Nitroprusside results in increased vasodilation], in Forearm (PMID 12695418)
- Sildenafil Citrate promotes the reaction [Nitroprusside results in increased vasodilation], in Chorion, Arteries (PMID 19389232)
